alpha-Aminoadipoyl-C6-AMP (cpd03297) in ModelSEED biochemistry

formula C16H22N6O10P, charge -1, mass 489.0; SMILES Nc1ncnc2c1ncn2[C@@H]1O[C@H](COP(=O)([O-])OC(=O)CCC[C@H]([NH3+])C(=O)[O-])[C@@H](O)[C@H]1O; InChIKey POJWEBKSMOTPNS-SBZSCLMQSA-M

Synonyms: 5-Adenylyl-2-aminoadipate; L-2-Aminoadipate adenylate

KEGG C05560

Consumed in:
- PPi + alpha-Aminoadipoyl-C6-AMP => ATP + H+ + L-2-Aminoadipate (rxn02224, EC 1.2.1.31)
- 2 Phosphate + alpha-Aminoadipoyl-C6-AMP => H2O + ATP + L-2-Aminoadipate (rxn02225)
- alpha-Aminoadipoyl-C6-AMP + Holo-Lys2 <=> AMP + H+ + Aminoadip.-S (rxn06802, EC 1.2.1.31)